1-Naphthylisothiocyanate (part 5 of 5)
Mus musculus, Comparative Toxicogenomics Database, MeSH D015058

- [tectorigenin co-treated with 1-Naphthylisothiocyanate] affects bile acid metabolic process, in Plasma (PMID 37348807)
- [[tectorigenin co-treated with 1-Naphthylisothiocyanate] affects bile acid metabolic process] which results in increased abundance of muricholic acid, in Plasma (PMID 37348807)
- [[tectorigenin co-treated with 1-Naphthylisothiocyanate] affects bile acid metabolic process] which results in increased abundance of Ursodeoxycholic Acid, in Plasma (PMID 37348807)
- tectorigenin inhibits the reaction [[1-Naphthylisothiocyanate affects bile acid metabolic process] which results in decreased abundance of glycoursodeoxycholic acid], in Bile (PMID 37348807)
- tectorigenin inhibits the reaction [[1-Naphthylisothiocyanate affects bile acid metabolic process] which results in decreased abundance of Taurochenodeoxycholic Acid], in Bile (PMID 37348807)
- tectorigenin inhibits the reaction [[1-Naphthylisothiocyanate affects bile acid metabolic process] which results in decreased abundance of Taurodeoxycholic Acid], in Bile (PMID 37348807)
- tectorigenin inhibits the reaction [[1-Naphthylisothiocyanate affects bile acid metabolic process] which results in decreased abundance of ursodoxicoltaurine], in Bile (PMID 37348807)
- tectorigenin inhibits the reaction [[1-Naphthylisothiocyanate affects bile acid metabolic process] which results in increased abundance of Bile Acids and Salts], in Plasma (PMID 37348807)
- tectorigenin inhibits the reaction [[1-Naphthylisothiocyanate affects bile acid metabolic process] which results in increased abundance of Bile Acids and Salts], in Liver (PMID 37348807)
- tectorigenin inhibits the reaction [[1-Naphthylisothiocyanate affects bile acid metabolic process] which results in increased abundance of Cholic Acid], in Liver (PMID 37348807)
- tectorigenin inhibits the reaction [[1-Naphthylisothiocyanate affects bile acid metabolic process] which results in increased abundance of Glycocholic Acid], in Plasma (PMID 37348807)
- tectorigenin inhibits the reaction [[1-Naphthylisothiocyanate affects bile acid metabolic process] which results in increased abundance of Glycocholic Acid], in Liver (PMID 37348807)
- tectorigenin inhibits the reaction [[1-Naphthylisothiocyanate affects bile acid metabolic process] which results in increased abundance of Taurochenodeoxycholic Acid], in Plasma (PMID 37348807)
- tectorigenin inhibits the reaction [[1-Naphthylisothiocyanate affects bile acid metabolic process] which results in increased abundance of Taurochenodeoxycholic Acid], in Liver (PMID 37348807)
- tectorigenin inhibits the reaction [[1-Naphthylisothiocyanate affects bile acid metabolic process] which results in increased abundance of Taurocholic Acid], in Plasma (PMID 37348807)
- tectorigenin inhibits the reaction [[1-Naphthylisothiocyanate affects bile acid metabolic process] which results in increased abundance of Taurocholic Acid], in Liver (PMID 37348807)
- tectorigenin inhibits the reaction [[1-Naphthylisothiocyanate affects bile acid metabolic process] which results in increased abundance of Taurocholic Acid], in Bile (PMID 37348807)
- tectorigenin inhibits the reaction [[1-Naphthylisothiocyanate affects bile acid metabolic process] which results in increased abundance of Taurodeoxycholic Acid], in Plasma (PMID 37348807)
- tectorigenin inhibits the reaction [[1-Naphthylisothiocyanate affects bile acid metabolic process] which results in increased abundance of Taurolithocholic Acid], in Plasma (PMID 37348807)
- tectorigenin inhibits the reaction [[1-Naphthylisothiocyanate affects bile acid metabolic process] which results in increased abundance of Taurolithocholic Acid], in Liver (PMID 37348807)
- tectorigenin inhibits the reaction [[1-Naphthylisothiocyanate affects bile acid metabolic process] which results in increased abundance of tauromuricholic acid], in Plasma (PMID 37348807)
- tectorigenin inhibits the reaction [[1-Naphthylisothiocyanate affects bile acid metabolic process] which results in increased abundance of tauromuricholic acid], in Liver (PMID 37348807)
- tectorigenin inhibits the reaction [[1-Naphthylisothiocyanate affects bile acid metabolic process] which results in increased abundance of ursodoxicoltaurine], in Plasma (PMID 37348807)
- ursodoxicoltaurine inhibits the reaction [[1-Naphthylisothiocyanate affects bile acid metabolic process] which results in increased abundance of Taurocholic Acid], in Liver (PMID 36787806)
- ursodoxicoltaurine promotes the reaction [[1-Naphthylisothiocyanate affects bile acid metabolic process] which results in increased abundance of Bile Acids and Salts], in Liver (PMID 36787806)
- 1-Naphthylisothiocyanate results in increased bile acid secretion, in Serum (PMID 29660435)
- obeticholic acid inhibits the reaction [1-Naphthylisothiocyanate results in increased bile acid secretion], in Serum (PMID 29660435)
- yangonin inhibits the reaction [1-Naphthylisothiocyanate results in increased bile acid secretion], in Serum (PMID 29660435)
- 1-Naphthylisothiocyanate results in increased bilirubin transport, in Serum (PMID 29660435)
- [1-Naphthylisothiocyanate results in increased bilirubin transport] which results in increased secretion of Bilirubin, in Serum (PMID 29660435)
- obeticholic acid inhibits the reaction [1-Naphthylisothiocyanate results in increased bilirubin transport], in Serum (PMID 29660435)
- obeticholic acid inhibits the reaction [[1-Naphthylisothiocyanate results in increased bilirubin transport] which results in increased secretion of Bilirubin], in Serum (PMID 29660435)
- yangonin inhibits the reaction [1-Naphthylisothiocyanate results in increased bilirubin transport], in Serum (PMID 29660435)
- yangonin inhibits the reaction [[1-Naphthylisothiocyanate results in increased bilirubin transport] which results in increased secretion of Bilirubin], in Serum (PMID 29660435)
- 1-Naphthylisothiocyanate results in increased blood coagulation, fibrin clot formation, in Liver (PMID 24633426)
- 1-Naphthylisothiocyanate results in increased carnitine metabolic process, in Serum (PMID 29737914)
- [1-Naphthylisothiocyanate results in increased carnitine metabolic process] which results in increased abundance of oleoylcarnitine, in Serum (PMID 29737914)
- [1-Naphthylisothiocyanate results in increased carnitine metabolic process] which results in increased abundance of Palmitoylcarnitine, in Serum (PMID 29737914)
- AHR protein affects the reaction [[1-Naphthylisothiocyanate results in increased carnitine metabolic process] which results in increased abundance of oleoylcarnitine], in Serum (PMID 29737914)
- AHR protein affects the reaction [[1-Naphthylisothiocyanate results in increased carnitine metabolic process] which results in increased abundance of Palmitoylcarnitine], in Serum (PMID 29737914)
- 1-Naphthylisothiocyanate results in increased cell death, in Bile Ducts, Epithelial Cells (PMID 26921287)
- 1-Naphthylisothiocyanate results in increased cell population proliferation, in Bile Ducts (PMID 26921287)
- 1-Naphthylisothiocyanate results in increased cell population proliferation, in Bile Ducts, Epithelial Cells (PMID 39019095)
- FGG protein affects the reaction [1-Naphthylisothiocyanate results in increased cell population proliferation], in Bile Ducts (PMID 26921287)
- IFNG protein affects the reaction [1-Naphthylisothiocyanate results in increased cell population proliferation], in Bile Ducts (PMID 26921287)
- leukadherin-1 inhibits the reaction [1-Naphthylisothiocyanate results in increased cell population proliferation], in Bile Ducts (PMID 26921287)
- pirfenidone inhibits the reaction [1-Naphthylisothiocyanate results in increased cell population proliferation], in Bile Ducts, Epithelial Cells (PMID 39019095)
- 1-Naphthylisothiocyanate results in decreased cellular metabolic process, in Hepatocytes, Cells, Cultured (PMID 32976922)
- 1-Naphthylisothiocyanate results in decreased cellular metabolic process, in Hepatocytes, Cell Line, Transformed (PMID 39947414)
- gamma-sitosterol inhibits the reaction [1-Naphthylisothiocyanate results in decreased cellular metabolic process], in Hepatocytes, Cell Line, Transformed (PMID 39947414)
- NR1H4 protein affects the reaction [1-Naphthylisothiocyanate results in decreased cellular metabolic process], in Hepatocytes, Cell Line, Transformed (PMID 39947414)
- NR1H4 protein affects the reaction [gamma-sitosterol inhibits the reaction [1-Naphthylisothiocyanate results in decreased cellular metabolic process]], in Hepatocytes, Cell Line, Transformed (PMID 39947414)
- picroside II inhibits the reaction [1-Naphthylisothiocyanate results in decreased cellular metabolic process], in Hepatocytes, Cells, Cultured (PMID 32976922)
- 1-Naphthylisothiocyanate results in increased cellular response to DNA damage stimulus, in Liver (PMID 29777724)
- 1-Naphthylisothiocyanate affects cell volume homeostasis, in Hepatocytes (PMID 37348807)
- tectorigenin inhibits the reaction [1-Naphthylisothiocyanate affects cell volume homeostasis], in Hepatocytes (PMID 37348807)
- [Mifepristone co-treated with 1-Naphthylisothiocyanate] affects cholesterol biosynthetic process, in Plasma (PMID 27374722)
- 1-Naphthylisothiocyanate results in increased cholesterol metabolic process, in Serum (PMID 29737914)
- [1-Naphthylisothiocyanate results in increased cholesterol metabolic process] which results in increased abundance of Cholesterol, in Serum (PMID 29737914)
- AHR protein affects the reaction [[1-Naphthylisothiocyanate results in increased cholesterol metabolic process] which results in increased abundance of Cholesterol], in Serum (PMID 29737914)
- 1-Naphthylisothiocyanate results in increased detection of oxidative stress, in Liver (PMID 36008890, 39019095)
- [1-Naphthylisothiocyanate results in increased detection of oxidative stress] which results in decreased abundance of Glutathione, in Liver (PMID 39019095)
- [1-Naphthylisothiocyanate results in increased detection of oxidative stress] which results in increased abundance of Malondialdehyde, in Liver (PMID 36008890, 39019095)
- liquiritin inhibits the reaction [[1-Naphthylisothiocyanate results in increased detection of oxidative stress] which results in increased abundance of Malondialdehyde], in Liver (PMID 36008890)
- pirfenidone inhibits the reaction [[1-Naphthylisothiocyanate results in increased detection of oxidative stress] which results in decreased abundance of Glutathione], in Liver (PMID 39019095)
- pirfenidone inhibits the reaction [[1-Naphthylisothiocyanate results in increased detection of oxidative stress] which results in increased abundance of Malondialdehyde], in Liver (PMID 39019095)
- 1-Naphthylisothiocyanate results in decreased glutathione peroxidase activity, in Liver (PMID 36008890)
- 1-Naphthylisothiocyanate results in increased inflammatory response, in Liver (PMID 33400020, 37348807)
- SEW2871 inhibits the reaction [1-Naphthylisothiocyanate results in increased inflammatory response], in Liver (PMID 33400020)
- tectorigenin inhibits the reaction [1-Naphthylisothiocyanate results in increased inflammatory response], in Liver (PMID 37348807)
- 18alpha-glycyrrhetinic acid inhibits the reaction [1-Naphthylisothiocyanate results in increased L-aspartate:2-oxoglutarate aminotransferase activity], in Serum (PMID 28549656)
- 1-Naphthylisothiocyanate results in increased L-aspartate:2-oxoglutarate aminotransferase activity, in Serum (PMID 27853831, 28549656, 32579994)
- 1-Naphthylisothiocyanate results in increased L-aspartate:2-oxoglutarate aminotransferase activity, in Liver (PMID 29737914)
- [3-(5-(4-(cyclopentyloxy)-2-hydroxybenzoyl)-2-((3-hydroxy-1,2-benzisoxazol-6-yl)methoxy)phenyl)propionic acid co-treated with C188-9 compound] inhibits the reaction [1-Naphthylisothiocyanate results in increased L-aspartate:2-oxoglutarate aminotransferase activity], in Serum (PMID 36460194)
- 3-(5-(4-(cyclopentyloxy)-2-hydroxybenzoyl)-2-((3-hydroxy-1,2-benzisoxazol-6-yl)methoxy)phenyl)propionic acid inhibits the reaction [1-Naphthylisothiocyanate results in increased L-aspartate:2-oxoglutarate aminotransferase activity], in Serum (PMID 36460194)
- AHR protein affects the reaction [1-Naphthylisothiocyanate results in increased L-aspartate:2-oxoglutarate aminotransferase activity], in Liver (PMID 29737914)
- C188-9 compound inhibits the reaction [1-Naphthylisothiocyanate results in increased L-aspartate:2-oxoglutarate aminotransferase activity], in Serum (PMID 36460194)
- Glycyrrhizic Acid inhibits the reaction [1-Naphthylisothiocyanate results in increased L-aspartate:2-oxoglutarate aminotransferase activity], in Serum (PMID 28549656)
- pirinixic acid inhibits the reaction [1-Naphthylisothiocyanate results in increased L-aspartate:2-oxoglutarate aminotransferase activity], in Serum (PMID 27853831)
- PPARA protein affects the reaction [pirinixic acid inhibits the reaction [1-Naphthylisothiocyanate results in increased L-aspartate:2-oxoglutarate aminotransferase activity]], in Serum (PMID 27853831)
- SEW2871 inhibits the reaction [1-Naphthylisothiocyanate results in increased L-aspartate:2-oxoglutarate aminotransferase activity], in Serum (PMID 32579994, 33400020)
- 1-Naphthylisothiocyanate results in increased leukocyte migration involved in inflammatory response, in Liver (PMID 29737914, 29968724, 32579994)
- gamma-sitosterol inhibits the reaction [1-Naphthylisothiocyanate results in increased leukocyte migration involved in inflammatory response], in Liver (PMID 39947414)
- liquiritin inhibits the reaction [1-Naphthylisothiocyanate results in increased leukocyte migration involved in inflammatory response], in Liver (PMID 36008890)
- NR1H4 protein inhibits the reaction [1-Naphthylisothiocyanate results in increased leukocyte migration involved in inflammatory response], in Liver (PMID 29968724)
- pirfenidone inhibits the reaction [1-Naphthylisothiocyanate results in increased leukocyte migration involved in inflammatory response], in Liver (PMID 39019095)
- SEW2871 inhibits the reaction [1-Naphthylisothiocyanate results in increased leukocyte migration involved in inflammatory response], in Liver (PMID 32579994)
- SRC protein affects the reaction [1-Naphthylisothiocyanate results in increased leukocyte migration involved in inflammatory response], in Liver (PMID 29968724)
- VWF protein affects the reaction [1-Naphthylisothiocyanate results in increased leukocyte migration involved in inflammatory response], in Liver (PMID 34619301)
- 1-Naphthylisothiocyanate results in increased liver regeneration, in Liver (PMID 29660435)
- obeticholic acid promotes the reaction [1-Naphthylisothiocyanate results in increased liver regeneration], in Liver (PMID 29660435)
- yangonin promotes the reaction [1-Naphthylisothiocyanate results in increased liver regeneration], in Liver (PMID 29660435)
- 1-Naphthylisothiocyanate results in increased necrotic cell death, in Bile Ducts (PMID 29737914)
- 1-Naphthylisothiocyanate results in increased necrotic cell death, in Liver (PMID 29737914, 29777724, 29968724)
- 1-Naphthylisothiocyanate results in increased necrotic cell death, in Hepatocytes (PMID 32579994, 39947414)
- [F13A1 protein affects the susceptibility to 1-Naphthylisothiocyanate] which results in increased necrotic cell death, in Liver (PMID 26921287)
- gamma-sitosterol inhibits the reaction [1-Naphthylisothiocyanate results in increased necrotic cell death], in Hepatocytes (PMID 39947414)
- NR1H4 protein affects the reaction [1-Naphthylisothiocyanate results in increased necrotic cell death], in Liver (PMID 36787806)
- NR1H4 protein inhibits the reaction [1-Naphthylisothiocyanate results in increased necrotic cell death], in Liver (PMID 29968724)
- obeticholic acid promotes the reaction [1-Naphthylisothiocyanate results in increased necrotic cell death], in Liver (PMID 36787806)
- pirfenidone inhibits the reaction [1-Naphthylisothiocyanate results in increased necrotic cell death], in Liver (PMID 39019095)
- pregna-4,17-diene-3,16-dione inhibits the reaction [gamma-sitosterol inhibits the reaction [1-Naphthylisothiocyanate results in increased necrotic cell death]], in Hepatocytes (PMID 39947414)
- tectorigenin inhibits the reaction [1-Naphthylisothiocyanate results in increased necrotic cell death], in Liver (PMID 37348807)
- ursodoxicoltaurine affects the reaction [NR1H4 protein affects the reaction [1-Naphthylisothiocyanate results in increased necrotic cell death]], in Liver (PMID 36787806)
- ursodoxicoltaurine promotes the reaction [1-Naphthylisothiocyanate results in increased necrotic cell death], in Liver (PMID 36787806)
- VWF protein affects the reaction [1-Naphthylisothiocyanate results in increased necrotic cell death], in Liver (PMID 34619301)
- 1-Naphthylisothiocyanate results in decreased negative regulation of circulating fibrinogen levels, in Plasma (PMID 26921287)
- 1-Naphthylisothiocyanate results in increased neutrophil migration, in Liver (PMID 36460194)
- 3-(5-(4-(cyclopentyloxy)-2-hydroxybenzoyl)-2-((3-hydroxy-1,2-benzisoxazol-6-yl)methoxy)phenyl)propionic acid inhibits the reaction [1-Naphthylisothiocyanate results in increased neutrophil migration], in Liver (PMID 36460194)
- C188-9 compound inhibits the reaction [1-Naphthylisothiocyanate results in increased neutrophil migration], in Liver (PMID 36460194)
- 1-Naphthylisothiocyanate results in increased phospholipid metabolic process, in Serum (PMID 29737914)
- [1-Naphthylisothiocyanate results in increased phospholipid metabolic process] which results in increased abundance of 1-palmitoyl-2-linoleoylphosphatidylcholine, in Serum (PMID 29737914)
- [1-Naphthylisothiocyanate results in increased phospholipid metabolic process] which results in increased abundance of Phospholipids, in Serum (PMID 29737914)
- AHR protein affects the reaction [[1-Naphthylisothiocyanate results in increased phospholipid metabolic process] which results in increased abundance of 1-palmitoyl-2-linoleoylphosphatidylcholine], in Serum (PMID 29737914)
- AHR protein affects the reaction [[1-Naphthylisothiocyanate results in increased phospholipid metabolic process] which results in increased abundance of Phospholipids], in Serum (PMID 29737914)
- 1-Naphthylisothiocyanate results in increased platelet aggregation, in Liver (PMID 34619301)
- VWF protein affects the reaction [1-Naphthylisothiocyanate results in increased platelet aggregation], in Liver (PMID 34619301)
- 1-Naphthylisothiocyanate results in increased positive regulation of bile acid biosynthetic process, in Blood, Serum (PMID 37968239)
- allocholic acid inhibits the reaction [1-Naphthylisothiocyanate results in increased positive regulation of bile acid biosynthetic process], in Blood, Serum (PMID 37968239)
- 1-Naphthylisothiocyanate results in increased positive regulation of cell death, in Liver, Hepatocytes, Cells, Cultured (PMID 29660435)
- NR1H4 inhibits the reaction [1-Naphthylisothiocyanate results in increased positive regulation of cell death], in Liver, Hepatocytes, Cells, Cultured (PMID 29660435)
- NR1H4 promotes the reaction [yangonin inhibits the reaction [1-Naphthylisothiocyanate results in increased positive regulation of cell death]], in Liver, Hepatocytes, Cells, Cultured (PMID 29660435)
- yangonin inhibits the reaction [1-Naphthylisothiocyanate results in increased positive regulation of cell death], in Liver, Hepatocytes, Cells, Cultured (PMID 29660435)
- 1-Naphthylisothiocyanate results in increased positive regulation of collagen biosynthetic process, in Liver (PMID 28049044)
- RAG1 gene mutant form inhibits the reaction [1-Naphthylisothiocyanate results in increased positive regulation of collagen biosynthetic process], in Liver (PMID 28049044)
- 1-Naphthylisothiocyanate results in increased positive regulation of cytokine production involved in inflammatory response, in Liver (PMID 30517764)
- Emodin inhibits the reaction [1-Naphthylisothiocyanate results in increased positive regulation of cytokine production involved in inflammatory response], in Liver (PMID 30517764)
- 1-Naphthylisothiocyanate results in increased positive regulation of necrotic cell death, in Liver (PMID 33749747, 37968239)
- allocholic acid inhibits the reaction [1-Naphthylisothiocyanate results in increased positive regulation of necrotic cell death], in Liver (PMID 37968239)
- Allopurinol inhibits the reaction [1-Naphthylisothiocyanate results in increased positive regulation of necrotic cell death], in Liver (PMID 33749747)
- Uric Acid inhibits the reaction [1-Naphthylisothiocyanate results in increased positive regulation of necrotic cell death], in Liver (PMID 33749747)
- Ursodeoxycholic Acid inhibits the reaction [1-Naphthylisothiocyanate results in increased positive regulation of necrotic cell death], in Liver (PMID 37968239)
- 1-Naphthylisothiocyanate results in increased positive regulation of neutrophil extravasation, in Liver (PMID 30517764)
- Emodin inhibits the reaction [1-Naphthylisothiocyanate results in increased positive regulation of neutrophil extravasation], in Liver (PMID 30517764)
- 1-Naphthylisothiocyanate results in increased positive regulation of T cell chemotaxis, in Liver (PMID 28049044)
- [tectorigenin co-treated with 1-Naphthylisothiocyanate] affects reactive oxygen species metabolic process, in Liver (PMID 37348807)
- [[tectorigenin co-treated with 1-Naphthylisothiocyanate] affects reactive oxygen species metabolic process] which results in decreased abundance of Reactive Oxygen Species, in Liver (PMID 37348807)
- 1-Naphthylisothiocyanate affects regulation of bile acid metabolic process, in Liver (PMID 37968239)
- allocholic acid inhibits the reaction [1-Naphthylisothiocyanate affects regulation of bile acid metabolic process], in Liver (PMID 37968239)
- [Clopidogrel results in increased response to xenobiotic stimulus] which results in increased susceptibility to 1-Naphthylisothiocyanate, in Liver (PMID 27475285)
- 1-Naphthylisothiocyanate results in decreased superoxide dismutase activity, in Liver (PMID 39019095)
- pirfenidone inhibits the reaction [1-Naphthylisothiocyanate results in decreased superoxide dismutase activity], in Liver (PMID 39019095)
- [tectorigenin co-treated with 1-Naphthylisothiocyanate] results in increased superoxide dismutase activity, in Liver (PMID 37348807)
- 1-Naphthylisothiocyanate results in increased tight junction disassembly, in Hepatocytes, Cells, Cultured (PMID 33400020)
- 1-Naphthylisothiocyanate results in increased tight junction disassembly, in Liver (PMID 33400020)
- acadesine inhibits the reaction [SEW2871 inhibits the reaction [1-Naphthylisothiocyanate results in increased tight junction disassembly]], in Hepatocytes, Cells, Cultured (PMID 33400020)
- acadesine promotes the reaction [1-Naphthylisothiocyanate results in increased tight junction disassembly], in Hepatocytes, Cells, Cultured (PMID 33400020)
- dorsomorphin inhibits the reaction [1-Naphthylisothiocyanate results in increased tight junction disassembly], in Hepatocytes, Cells, Cultured (PMID 33400020)
- dorsomorphin promotes the reaction [SEW2871 inhibits the reaction [1-Naphthylisothiocyanate results in increased tight junction disassembly]], in Hepatocytes, Cells, Cultured (PMID 33400020)
- SEW2871 inhibits the reaction [1-Naphthylisothiocyanate results in increased tight junction disassembly], in Hepatocytes, Cells, Cultured (PMID 33400020)
- SEW2871 inhibits the reaction [1-Naphthylisothiocyanate results in increased tight junction disassembly], in Liver (PMID 33400020)
- 1-Naphthylisothiocyanate results in decreased tight junction organization, in Hepatocytes (PMID 32579994)
- SEW2871 inhibits the reaction [1-Naphthylisothiocyanate results in decreased tight junction organization], in Hepatocytes (PMID 32579994)
